Pathway figure: Carbon Monoxide Releasing Molecule-3 Enhances Heme Oxygenase-1 Induction via ROS-Dependent FoxO1 and Nrf2 in Brain Astrocytes
Paper: Carbon Monoxide Releasing Molecule-3 Enhances Heme Oxygenase-1 Induction via ROS-Dependent FoxO1 and Nrf2 in Brain Astrocytes. Chih-Chung Lin, et al. Oxid Med Cell Longev. 2021;2021:5521196. PMC8214505, F8
Automatic matches of the figure's words to Mus musculus gene names (unchecked): Mtor, 106821731, Hmox1

Caption: A schematic pathway for CORM-3-induced HO-1 expression in RBA-1 cells. CORM-3 enhanced NADPH oxidase and/or mitochondrial respiratory complex activity, which resulted in the accumulation of intracellular ROS. Oxidative stress promoted the phosphorylation of PI3K/Akt/mTOR and the activation of FoxO1 and Nrf2. After nuclear translocation, FoxO1 and Nrf2 bind to the ARE2 region of HO-1 promoter and increase the expression of the HO-1 gene in RBA-1 cells. Abbreviation: FRE: canonical forkhead response element; HMOX1: gene of HO-1.
